furaquinocin biosynthesis

Organisms with evidence: Streptomyces coelicolor A3(2), Streptomyces peucetius subsp. caesius ATCC 27952, Streptomyces griseus, Streptomyces antibioticus
Source: MetaCyc
The source copy stores no step order; order and directions below are inferred from shared metabolites.

Reaction steps:
1. 5 malonyl-CoA + 5 H+ => 1,3,6,8-naphthalenetetrol + 5 CO2 + 5 coenzyme A + H2O (EC 2.3.1.233; RXN-9931)
   enzyme: 1,3,6,8-tetrahydroxynaphthalene synthase [Streptomyces coelicolor], encoded by rppA (SCO1206)
   enzyme: 1,3,6,8-tetrahydroxynaphthalene synthase [Streptomyces peucetius subsp. caesius ATCC 27952], encoded by rppA (B0FYK7)
   enzyme: 1,3,6,8-tetrahydroxynaphthalene synthase [Streptomyces griseus], encoded by rppA (Q54240)
2. 1,3,6,8-naphthalenetetrol + oxygen => flaviolin + H2O + H+ (EC 1.13.12.-; RXN-15586)
   enzyme: 1,3,6,8-tetrahydroxynaphthalene monooxygenase (quinone-forming) [Streptomyces antibioticus], encoded by MomA (Q5H782); activated by Ni2+, Co2+, Fe2+, Mn2+, Fe3+, Cu2+; inhibited by Zn2+, flaviolin, 8-hydroxyquinoline, o-phenanthroline
3. geranyl diphosphate + 2-O,3-dimethylflaviolin <=> diphosphate + 6-linalyl-2-O,3-dimethylflaviolin (EC 2.5.1.124; RXN-15422)
   enzyme: 6-linalyl-2-O,3-dimethylflaviolin synthase, gene not recorded
4. reaction without a stored equation (RXN-23738)
5. reaction without a stored equation (RXN-23735)
6. reaction without a stored equation (RXN-23734)
7. reaction without a stored equation (RXN-23737)
8. reaction without a stored equation (RXN-23736)

Genes (2): rppA, MomA

Identifier: PWY-8437
Pathway class: Toxin Biosynthesis
Expected taxonomic range: Bacteria
